Relations of Homo sapiens APBA3 in PhosphoSitePlus, through Pathway Commons

APBA3 has its phosphorylation controlled by MTOR [PMID 24164895].